Anthracene-9,10-dihydrodiol (cpd14924) in ModelSEED biochemistry

formula C14H12O2, charge 0, mass 212.0; SMILES OC1c2ccccc2C(O)c2ccccc21; InChIKey WJPAOCLCEGUSMF-UHFFFAOYSA-N

KEGG C16205

Formed in:
- O2 + 2 H+ + Anthracene + 2 e- <=> Anthracene-9,10-dihydrodiol (rxn11686, EC 1.14.-.-)
- O2 + 2 H+ + Anthracene => Anthracene-9,10-dihydrodiol (rxn31524)
Consumed in:
- 2 H+ + Anthracene-9,10-dihydrodiol => 2 H2O + Anthracene (rxn07501, EC 1.14.-.-)
- Anthracene-9,10-dihydrodiol => 2 H+ + 9,10-Anthracenediol (rxn07502, EC 1.1.-.-)